# Mitotic Checkpoint Complex
Organism: Mus musculus
Complex Portal accession: CPX-3968
Also called: MCC
Assembly: Heterotetramer

Acts as a crucial surveillance mechanism to ensure faithful chromosome segregation. MCC prevents the onset of anaphase until all chromosomes are properly attached with the spindle microtubules. The checkpoint can be considered as a signal transduction pathway. The activation of the checkpoint is initiated when unoccupied kinetochores or kinetochores lacking tension are detected in the cell. The MCC prevents premature chromosome segregation by inhibiting the APC/C-CDC20 holoenzyme, an E3 ubiquitin ligase responsible for targeting securin (Q9CQJ7/Q3Y5K5) and cyclin B for degradation.

Gene Ontology: mitotic checkpoint complex (GO:0033597); enzyme inhibitor activity (GO:0004857); mitotic spindle assembly checkpoint (GO:0007094)

Components:
1. Cdc20 (Cell division cycle protein 20 homolog, UniProt Q9JJ66), 1 copy
2. Bub3 (Mitotic checkpoint protein BUB3, UniProt Q9WVA3), 1 copy
3. Mad2l1 (Mitotic spindle assembly checkpoint protein MAD2A, UniProt Q9Z1B5), 1 copy
4. Bub1b (Mitotic checkpoint serine/threonine-protein kinase BUB1 beta, UniProt Q9Z1S0), 1 copy

Evidence: biological system reconstruction evidence based on orthology evidence used in manual assertion (ECO:0005544)